Breast cancer cells
Organism: Homo sapiens
Source: Exocarta, tissue

Members (90):
ABCG2, ACLY, ACSL3, ACTB, ACTG1, ALCAM, ANXA2, AREG, ATP1A4, CAV1, CCT2, CD151, CD274, CD44, CD47, CD63, CD81, CD9, CLC, CLIC1, COL12A1, COL18A1, COMT, CRABP2, DLD, EDIL3, EGFR, EPHA2, ERBB2, ETFA, FASN, FLOT1, FLOT2, G6PD, GAPDH, GLUD1, GNAI2, GNB2, GPC1, HGS, HNRNPA2B1, HSD17B10, HSP90AA1, HSP90AB1, HSPA1A, HSPA1B, HSPA5, HSPA8, HSPA9, HSPB1
HSPD1, HSPG2, HTATIP2, ICAM1, IMPDH2, ITGA3, ITGA6, ITGAV, ITGB1, ITGB3, KIF23, KRT10, KRT9, LAMB2, LAMP2, LGALS3BP, MARVELD2, MFGE8, MLF2, MUC1, MUC5AC, NRAS, NT5E, P4HB, PDCD6IP, PDIA3, PFN2, PHB1, PKM, PRDX1, PRDX2, RAB35, SDCBP, TGFBI, THBS1, TSG101, TSPAN8, TUBA1A, TUBB, TUFM